Pathway: lovastatin biosynthesis
Organism: Monascus pilosus (Red mold)

Class: Polyketide biosynthesis

Member: Lovastatin nonaketide synthase mokA, gene mokA, UniProt Q3S2T9, EC 2.3.1.161
  holo-[lovastatin nonaketide synthase] + 9 malonyl-CoA + S-adenosyl-L-methionine + 11 NADPH + 19 H(+) = dihydromonacolin L-[lovastatin nonaketide synthase] + S-adenosyl-L-homocysteine + 9 CO2 + 11 NADP(+) + 9 CoA + 6 H2O [RHEA:18565]
  Cofactors: pantetheine 4'-phosphate
  Function: Nonaketide synthase; part of the gene cluster that mediates the biosynthesis of monakolin K, also known as lovastatin, and which acts as a potent competitive inhibitor of HMG-CoA reductase (PubMed:18578535, PubMed:19693441). Within the pathway mokA catalyzes the catalyzes the iterative nine-step formation of the polyketide main chain dihydromonacolin L (DML) (PubMed:18578535). MokA is covalently attached to an acetyl starter unit derived from decarboxylation of malonyl-CoA. The KS domain then catalyzes repeatedly decarboxylative condensations to elongate the acyl chain on the ACP. Nine malonyl-CoA, eight NADPH and an S-adenosyl-L-methionine (SAM) are required for the synthesis of DML (Probable) (PubMed:18578535). The enoyl reductase domain of mokA may be non-functional due to the lack of amino acids at active sites, a function that may be compensated for by the mokE enoyl reductase (PubMed:40137237). Monakolin K biosynthesis is performed in two stages. The first stage is catalyzed by the nonaketide synthase mokA with the help of the enoyl reductase mokE that catalyze the iterative nine-step formation that leads to the formation of dihydromonacolin L. Covalently bound dihydromonacolin L is released from mokA by the mokD esterase. Conversion of dihydromonacolin L into monacolin L and then monacolin J is subsequently performed with the participation of molecular oxygen and P450 monoogygenase mokC. Finally, mokF performs the conversion of monacoline J to monacoline K through the addition of the side-chain diketide moiety (2R)-2-methylbutanoate produced by the diketide synthase mokB (Probable).
  Evidence for the pathway: experimental (PMID:18578535)
Member: Lovastatin diketide synthase mokB, gene mokB, UniProt Q3S2U6, EC 2.3.1.244
  holo-[2-methylbutanoate polyketide synthase] + 2 malonyl-CoA + S-adenosyl-L-methionine + 2 NADPH + 3 H(+) = (S)-2-methylbutanoyl-[2-methylbutanoate polyketide synthase] + S-adenosyl-L-homocysteine + 2 CO2 + 2 NADP(+) + 2 CoA + H2O [RHEA:42852] PMID:19693441
  Cofactors: pantetheine 4'-phosphate
  Function: Diketide synthase; part of the gene cluster that mediates the biosynthesis of monakolin K, also known as lovastatin, and which acts as a potent competitive inhibitor of HMG-CoA reductase (PubMed:18578535, PubMed:19693441). Within the pathway mokB is responsible for the synthesis of the diketide side chain (2R)-2-methylbutanoate of monakolin K and behaves noniteratively, catalyzing a single decarboxylative condensation and the following methylation, ketoreduction, dehydration, and enoylreduction steps to produce the 2-methylbutyrate moiety (PubMed:19693441). Monakolin K biosynthesis is performed in two stages. The first stage is catalyzed by the nonaketide synthase mokA with the help of the enoyl reductase mokE that catalyze the iterative nine-step formation that leads to the formation of dihydromonacolin L. Covalently bound dihydromonacolin L is released from mokA by the mokD esterase. Conversion of dihydromonacolin L into monacolin L and then monacolin J is subsequently performed with the participation of molecular oxygen and P450 monoogygenase mokC. Finally, mokF performs the conversion of monacoline J to monacoline K through the addition of the side-chain diketide moiety (2R)-2-methylbutanoate produced by the diketide synthase mokB (Probable).
  Evidence for the pathway: experimental (PMID:19693441)
Member: Dihydromonacolin L monooxygenase mokC, gene mokC, UniProt Q3S2T8, EC 1.14.14.124, 1.14.14.125
  dihydromonacolin L carboxylate + reduced [NADPH--hemoprotein reductase] + O2 = monacolin L carboxylate + oxidized [NADPH--hemoprotein reductase] + 2 H2O + H(+) [RHEA:42368]
  monacolin L carboxylate + reduced [NADPH--hemoprotein reductase] + O2 = monacolin J carboxylate + oxidized [NADPH--hemoprotein reductase] + H2O + H(+) [RHEA:29599]
  Cofactors: heme
  Location: Endoplasmic reticulum membrane; Single-pass type II membrane protein
  Evidence for the pathway: by similarity
Member: Esterase mokD, gene mokD, UniProt Q3S2U0, EC 3.1.2.31
  dihydromonacolin L-[lovastatin nonaketide synthase] + H2O = holo-[lovastatin nonaketide synthase] + dihydromonacolin L carboxylate + H(+) [RHEA:11592]
  Function: Esterase; part of the gene cluster that mediates the biosynthesis of monakolin K, also known as lovastatin, and which acts as a potent competitive inhibitor of HMG-CoA reductase (PubMed:18578535, PubMed:19693441). Within the pathway mokD is responsible for the release of dihydromonacolin L from the PKS mokA (By similarity). Monakolin K biosynthesis is performed in two stages. The first stage is catalyzed by the nonaketide synthase mokA with the help of the enoyl reductase mokE that catalyze the iterative nine-step formation that leads to the formation of dihydromonacolin L. Covalently bound dihydromonacolin L is released from mokA by the mokD esterase. Conversion of dihydromonacolin L into monacolin L and then monacolin J is subsequently performed with the participation of molecular oxygen and P450 monoogygenase mokC. Finally, mokF performs the conversion of monacoline J to monacoline K through the addition of the side-chain diketide moiety (2R)-2-methylbutanoate produced by the diketide synthase mokB (Probable).
  Evidence for the pathway: by similarity
Member: Enoyl reductase mokE, gene mokE, UniProt Q3S2U1, EC 1.-.-.-
  Function: Dehydrogenase; part of the gene cluster that mediates the biosynthesis of monakolin K, also known as lovastatin, and which acts as a potent competitive inhibitor of HMG-CoA reductase (PubMed:18578535, PubMed:19693441). The enoyl reductase domain of mokA may be non-functional due to the lack of amino acids at active sites, a function that may be compensated for by the mokE enoyl reductase. MokE catalyzes the NADPH-dependent reduction of the unsaturated tetra-, penta- and heptaketide intermediates that arise during the mokA-mediated biosynthesis of the nonaketide chain and leads to dihydromonacolin L (PubMed:40137237). Monakolin K biosynthesis is performed in two stages. The first stage is catalyzed by the nonaketide synthase mokA with the help of the enoyl reductase mokE that catalyze the iterative nine-step formation that leads to the formation of dihydromonacolin L. Covalently bound dihydromonacolin L is released from mokA by the mokD esterase. Conversion of dihydromonacolin L into monacolin L and then monacolin J is subsequently performed with the participation of molecular oxygen and P450 monoogygenase mokC. Finally, mokF performs the conversion of monacoline J to monacoline K through the addition of the side-chain diketide moiety (2R)-2-methylbutanoate produced by the diketide synthase mokB (Probable).
  Evidence for the pathway: by similarity
Member: Acyltransferase mokF, gene mokF, UniProt Q3S2U2, EC 2.3.1.238
  monacolin J carboxylate + (S)-2-methylbutanoyl-[2-methylbutanoate polyketide synthase] = lovastatin carboxylate + holo-[2-methylbutanoate polyketide synthase] [RHEA:43064]
  Function: Acyltransferase; part of the gene cluster that mediates the biosynthesis of monakolin K, also known as lovastatin, and which acts as a potent competitive inhibitor of HMG-CoA reductase (PubMed:18578535, PubMed:19693441). MokF catalyzes the last step of the pathway by adding the side-chain (2R)-2-methylbutanoate produced by the diketide synthase mokB onto monacoline J to yield monacoline K (By similarity). Monakolin K biosynthesis is performed in two stages. The first stage is catalyzed by the nonaketide synthase mokA with the help of the enoyl reductase mokE that catalyze the iterative nine-step formation that leads to the formation of dihydromonacolin L. Covalently bound dihydromonacolin L is released from mokA by the mokD esterase. Conversion of dihydromonacolin L into monacolin L and then monacolin J is subsequently performed with the participation of molecular oxygen and P450 monoogygenase mokC. Finally, mokF performs the conversion of monacoline J to monacoline K through the addition of the side-chain diketide moiety (2R)-2-methylbutanoate produced by the diketide synthase mokB (Probable).
  Evidence for the pathway: by similarity
Member: 3-hydroxy-3-methylglutaryl coenzyme A reductase mokG, gene mokG, UniProt Q3S2U3, EC 1.1.1.34
  (R)-mevalonate + 2 NADP(+) + CoA = (3S)-3-hydroxy-3-methylglutaryl-CoA + 2 NADPH + 2 H(+) [RHEA:15989]
  Location: Endoplasmic reticulum membrane; Multi-pass membrane protein
  Evidence for the pathway: curator inference (PMID:18578535)
